CYP27A1 (Homo sapiens): relations recorded in Recon X
These relations were computed from reaction records, so a cited paper may support only one of the underlying steps.

CYP27A1 catalyses a step that follows the step catalysed by AHCY [PMID 2403362, 2596825, 12590576]; ALDH1A3 [PMID 2403362, 6884990, 12810727]; ALDH1B1 [PMID 1591235, 9660774]; ALDH2 [PMID 1591235, 9660774]; ALDH3A1 [PMID 2403362, 6884990, 12810727]; ALDH3B1 [PMID 2403362, 6884990, 12810727]; ALDH3B2 [PMID 2403362, 6884990, 12810727]; ALDH7A1 [PMID 1591235, 9660774]; ASMT [PMID 2403362, 7989373, 8397829, 8574683]; CHKA [PMID 2403362]; CHKB [PMID 2403362]; COMT [PMID 1847521, 2403362]; COMTD1 [PMID 2403362, 7897657]; GAMT [PMID 2001229, 2403362]; GNMT [PMID 2403362, 10843803, 11810299]; HNMT [PMID 2403362, 7943261]; INMT [PMID 2403362]; MAT1A [PMID 2403362]; MAT2A [PMID 2403362]; MAT2B [PMID 2403362]; NNMT [PMID 2403362, 8182091]; PNMT [PMID 2403362]; STARD3 [PMID 12070139, 12370263, 12770731].
CYP27A1 catalyses a step that precedes the step catalysed by AHCY [PMID 2403362, 2596825, 12590576]; ALDH1A3 [PMID 2403362, 6884990, 12810727]; ALDH1B1 [PMID 1591235, 9660774]; ALDH2 [PMID 1591235, 9660774]; ALDH3A1 [PMID 2403362, 6884990, 12810727]; ALDH3B1 [PMID 2403362, 6884990, 12810727]; ALDH3B2 [PMID 2403362, 6884990, 12810727]; ALDH7A1 [PMID 1591235, 9660774]; AMD1 [PMID 2403362, 2460457]; ASMT [PMID 2403362, 7989373, 8397829, 8574683]; COMT [PMID 1847521, 2403362]; COMTD1 [PMID 2403362, 7897657]; CYP24A1 [PMID 7690968, 8266831, 11012668, 15358094]; CYP27B1 [PMID 7690968, 9333115, 14671156]; GAMT [PMID 2001229, 2403362]; GNMT [PMID 2403362, 10843803, 11810299]; HNMT [PMID 2403362, 7943261]; INMT [PMID 2403362]; NNMT [PMID 2403362, 8182091]; PCYT1A [PMID 2403362]; PCYT1B [PMID 2403362]; PHOSPHO1 [PMID 2403362, 15175005]; PNMT [PMID 2403362].
CYP27A1 controls consumption of 26-hydroxycholesterol [PMID 9660774]; 3alpha,7alpha,12alpha-trihydroxy-5beta-cholestan-26-al [PMID 1708392, 9660774]; 3alpha,7alpha,12alpha-trihydroxy-5beta-cholestan-26-oic acid [PMID 9210654, 9660774]; 3alpha,7alpha-dihydroxy-5beta-cholestan-26-al [PMID 1708392, 9660774]; 3alpha,7alpha-dihydroxy-5beta-cholestan-26-oic acid [PMID 9660774]; 3beta,7alpha-Dihydroxy-5-cholestenoate [PMID 9660774]; 5beta-cholestane-3alpha,7alpha,12alpha,26-tetrol [PMID 1708392, 9210654, 9660774]; 5beta-cholestane-3alpha,7alpha,12alpha-triol [PMID 1708392, 2019602, 7915755, 8827518, 9660774, 16278884]; 5beta-cholestane-3alpha,7alpha,26-triol [PMID 1708392, 9660774]; 5beta-cholestane-3alpha,7alpha-diol [PMID 1708392, 2019602, 9660774, 11454857]; 7alpha,26-dihydroxycholesterol [PMID 9660774]; 8-Dehydrocholesterol [PMID 11254748, 12581873]; N,N-dimethylethanolamine phosphate [PMID 2403362]; N-methylethanolaminium phosphate(1-) [PMID 2403362]; S-adenosyl-L-homocysteine [PMID 2403362]; S-adenosyl-L-methionine [PMID 2403362]; calciol [PMID 7690968]; cholesterol [PMID 1708392, 8078928, 8443234, 8496670, 9215552, 9660774 and 9 more]; choline phosphate(1-) [PMID 2403362]; vitamin D2 [PMID 7690968].
CYP27A1 controls production of 25-hydroxyvitamin D2 [PMID 7690968]; 26-hydroxycholesterol [PMID 1708392, 9660774, 10428977]; 27alpha-Hydroxy-8-dehydrocholesterol [PMID 11254748, 12581873]; 3alpha,7alpha,12alpha-trihydroxy-5beta-cholestan-26-al [PMID 1708392, 9660774]; 3alpha,7alpha,12alpha-trihydroxy-5beta-cholestan-26-oic acid [PMID 1708392, 9210654, 9660774]; 3alpha,7alpha-dihydroxy-5beta-cholestan-26-al [PMID 1708392, 9660774]; 3alpha,7alpha-dihydroxy-5beta-cholestan-26-oic acid [PMID 1708392, 9660774]; 3beta,7alpha-Dihydroxy-5-cholestenoate [PMID 9660774]; 5beta-cholestane-3alpha,7alpha,12alpha,26-tetrol [PMID 1708392, 2019602, 9660774]; 5beta-cholestane-3alpha,7alpha,26-triol [PMID 1708392, 2019602, 9660774]; N,N-dimethylethanolamine phosphate [PMID 2403362]; N-methylethanolaminium phosphate(1-) [PMID 2403362]; S-adenosyl-L-homocysteine [PMID 2403362]; S-adenosyl-L-methionine [PMID 2403362]; calcidiol [PMID 7690968]; choline phosphate(1-) [PMID 2403362].